Zfp346 (MGI:MGI:1349417)
GO-CAM causal activity model. Organism: Mus musculus.

Annotated activities:
- Zfp346 has double-stranded RNA binding [PMID 10488071]
- Zfp346 acts causally upstream of or within positive regulation of apoptotic process [PMID 10488071]
- Zfp346 has protein binding; input Eif2ak2 [PMID 10488071]
Other statements:
- Zfp346 (located in nucleolus) [PMID 11555636]